Organism: Homo sapiens
Category: Metabolite Pathway / Metabolic

Summary
Phosphatidylethanolamines (PE) are a class of phospholipids that incorporate a phosphoric acid headgroup into a diacylglycerol backbone. They are the second most abundant phospholipid in eukaryotic cell membranes, and contrary to phosphatidylcholine, it is concentrated with phosphatidylserine in the cell membrane's inner leaflet. In Homo sapiens, there exist two phosphatidylethanolamine biosynthesis pathways. In the visualization, all enzymes that are dark green in colour are membrane-localized. The first pathway synthesizes phosphatidylethanolamine from ethanolamine via the Kennedy pathway. First, the cytosol-localized enzyme choline/ethanolamine kinase catalyzes the conversion of choline into phosphocholine. Second, choline-phosphate cytidylyltransferase, localized to the endoplasmic reticulum membrane, catalyzes the conversion of phosphocholine to CDP-choline. Last, choline/ethanolaminephosphotransferase catalyzes phosphatidylcholine biosynthesis from CDP-choline. It requires either magnesium or manganese ions as cofactors. Phosphatidylethanolamine is also synthesized from phosphatidylserine at the mitochondrial inner membrane by phosphatidylserine decarboxylase. Phosphatidylserine, itself, is synthesized using a base-exchange reaction with phosphatidylcholine. This reaction is catalyzed by phosphatidylserine synthase which is located in the endoplasmic reticulum membrane.

Reactions
1. PC(9D5/11M5) + L-Serine => PS(9D5/11M5) + Choline; catalysed by Phosphatidylserine synthase 1 (PTDSS1); EC 2.7.8.-
2. PS(9D5/11M5) => Carbon dioxide + PE(9D5/11M5); catalysed by Phosphatidylserine decarboxylase proenzyme (PISD)
3. Ethanolamine + Adenosine triphosphate => Adenosine diphosphate + Hydrogen Ion + O-Phosphoethanolamine; catalysed by Choline kinase alpha (CHKA); EC 2.7.1.82
4. Cytidine triphosphate + O-Phosphoethanolamine => CDP-Ethanolamine + Pyrophosphate; catalysed by Ethanolamine-phosphate cytidylyltransferase (PCYT2); EC 2.7.7.14
5. CDP-Ethanolamine + DG(9D5/11M5/0:0) => Cytidine monophosphate + PE(9D5/11M5); catalysed by Choline/ethanolaminephosphotransferase 1 (CEPT1)

Linked pathways
Phosphatidylcholine Biosynthesis via PC(9D5/11M5)

Proteins
Phosphatidylserine synthase 1 (PTDSS1, P48651); Phosphatidylserine decarboxylase proenzyme (PISD, Q9UG56); Ethanolamine-phosphate cytidylyltransferase (PCYT2, Q99447); Choline/ethanolaminephosphotransferase 1 (CEPT1, Q9Y6K0); Choline kinase alpha (CHKA, P35790)

Metabolites
Adenosine diphosphate; Adenosine triphosphate; CDP-Ethanolamine; Carbon dioxide; Choline; Cytidine monophosphate; Cytidine triphosphate; DG(9D5/11M5/0:0); Ethanolamine; Hydrogen Ion; L-Serine; O-Phosphoethanolamine; PC(9D5/11M5); PE(9D5/11M5); PS(9D5/11M5); Pyrophosphate

References
PMID 22791820, PMID 10893425, PMID 19915674, PMID 1618328, PMID 16554811, PMID 15489334, PMID 9083101, PMID 14702039

Pathway: Phosphatidylethanolamine Biosynthesis PE(9D5/11M5) (SMP0030364, PW031246)